# PCP4
Type: protein
Organism: Homo sapiens
Identifier: P48539
Protein name: Calmodulin regulator protein PCP4

Curated causal relations that act on it:
RORA (Nuclear receptor ROR-alpha) increases the expression of PCP4 by transcriptional regulation.
  Evidence (PMID 19381306; Mus musculus, cerebellar Purkinje cell): RORα regulates the expression of several genes in Purkinje cells. RORα becomes highly expressed in postmitotic Purkinje cells. It regulates their maturation, particularly dendritic differentiation. Dendritogenesis and the expression of several genes, including Shh, Itpr1, Pcp4, Calb1, Pcp2, and Slc1a6, normally expressed in mature Purkinje cells, are inhibited in RORα-deficient mice.